cis-Zeatin riboside (cpd15153) in ModelSEED biochemistry

formula C15H21N5O5, charge 0, mass 351.0; SMILES C/C(=C/CNc1ncnc2c1ncn2[C@@H]1O[C@H](CO)[C@@H](O)[C@H]1O)CO; InChIKey GOSWTRUMMSCNCW-BAJUWZQUSA-N

Synonyms: cZR

KEGG C16449; MetaCyc CPD-4442

Formed in:
- H2O + cis-Zeatin riboside monophosphate => Phosphate + cis-Zeatin riboside (rxn07868)
- H+ [outside] + cis-Zeatin riboside [outside] <=> H+ [inside] + cis-Zeatin riboside [inside] (rxn27359)
Consumed in:
- H2O + cis-Zeatin riboside <=> D-Ribose + cis-Zeatin (rxn07869)
- H2O + cis-Zeatin riboside <=> cis-Zeatin + beta-D-Ribofuranose (rxn15720)
- H2O + cis-Zeatin riboside <=> cis-Zeatin + RIBOSE (rxn23957)
- H2O + cis-Zeatin riboside => Ribose + cis-Zeatin (rxn30841)